Organism: Homo sapiens

Ligands in cell-cell communication lists:
- fibroblast growth factor 1 (FGF1): listed by Kirouac 2010
- fibroblast growth factor 10 (FGF10): listed by Kirouac 2010
- fibroblast growth factor 11 (FGF11): listed by Kirouac 2010
- fibroblast growth factor 12 (FGF12): listed by Kirouac 2010
- fibroblast growth factor 13 (FGF13): listed by Kirouac 2010
- fibroblast growth factor 14 (FGF14): listed by Kirouac 2010
- fibroblast growth factor 17 (FGF17): listed by Kirouac 2010
- fibroblast growth factor 18 (FGF18): listed by Kirouac 2010
- fibroblast growth factor 19 (FGF19): listed by Kirouac 2010
- fibroblast growth factor 2 (FGF2): listed by Kirouac 2010
- fibroblast growth factor 4 (FGF4): listed by Kirouac 2010
- fibroblast growth factor 6 (FGF6): listed by Kirouac 2010
- fibroblast growth factor 7 (FGF7): listed by Kirouac 2010
- fibroblast growth factor 8 (FGF8): listed by Kirouac 2010
- fibroblast growth factor 9 (FGF9): listed by Kirouac 2010

Receptor: FGFR1-4